SUCO
Organism: Homo sapiens
Identifier: Q9UBS9
Protein name: SUN domain-containing ossification factor

Regulation collected from pathway and interaction resources:
AR (Androgen receptor) regulates transcription of SUCO [HTRIdb; PMID 20610535]
FOXP3 (Forkhead box protein P3) regulates transcription of SUCO [HTRIdb; PMID 20554955]

Intercellular roles and location: cell surface, intracellular, plasma membrane transmembrane, transmembrane